Kinetic measurements of one enzymatic reaction
Escherichia coli: homoserine kinase (EC 2.7.1.39), thrB (P00547). Source: Substrate specificity and identification of functional groups of homoserine kinase from Escherichia coli (PMID 8973190).
  forward direction; rate law Michaelis-Menten; recombinant; 30 °C; Km(L-2-Amino-1,4-butanediol) 0.0116 ± 0.0065 M, concentration(ATP) 0.002 M, kcat/Km(L-2-Amino-1,4-butanediol) 170 ± 60 M^-1 s^-1, kcat 2 ± 0.5 s^-1

Reaction: ATP + L-2-Amino-1,4-butanediol <-> ADP + 4-O-Phosphono-(S)-2-amino-1,4-butandiol (SABIO-RK)